# ETS translocation variant 3
KEGG ortholog K09433
Symbol: ETV3

[Functional classification]
  KEGG Orthology (KO) > Brite Hierarchies > Protein families: genetic information processing > Transcription factors
  Transcription factors > Eukaryotic type > Helix-turn-helix > Tryptophan clusters Ets-type

[Genes in model organisms]
  Homo sapiens (human): ETV3
  Mus musculus (house mouse): Etv3
  Rattus norvegicus (rat): Etv3

[References]
  Klappacher GW et al. An induced Ets repressor complex regulates growth arrest during terminal macrophage differentiation. Cell 109:169-80 (2002) PMID:12007404
